Erdr1 Regulation and Downstream Pathways in CD4+ T Cells : Erdr1 suppression is regulated by the microbiota via TLR signaling in CD4+ T cells
Commensal regulation of T cell survival through Erdr1. Allison M. Weis, et al. Gut Microbes. 2018;9(5):458-464. PMC6219650, Figure 1

Model of Erdr1 Regulation and Downstream Pathways in CD4+ T Cells : Erdr1 suppression is regulated by the microbiota via TLR signaling in CD4+ T cells. In the presence of commensal microbes, TLR2 signals through a MyD88 dependent pathway and suppresses Erdr1, resulting in RankL and Fas activation. Apoptosis is induced by Caspase 3 following Fas activation. The data suggests that the working model is 1) microbial ligands activate TLR2, which activates MyD88. MyD88 then either: A) suppresses Erdr1 independent of NFkB and outside the nucleus, or B) induces activated NFkB suppression of Erdr1 from inside the nucleus. 2) Free cytosolic Erdr1 is secreted by an unknown channel and works in an autocrine manner on the 3) currently unknown Erdr1 receptor, which upregulates RankL and Fas. 4) Activated RankL activates Fas/FasL pathway 5) Activation of FasL/FasR pathway leading to Caspase 8 and 3 activation and resulting apoptosis.

Text mining of the figure suggests these Homo sapiens genes: CASP14, NFKB2, MYD88, NFKB1, CASP4, CASP1, CASP2, CASP3, CASP5, RELB, CASP10, REL, CASP12, FAS, FASLG, CASP7, RELA, CASP8, CASP9, CASP6, TLR2, TNFSF11
